Disease: Hemiplegic migraine
KEGG disease H00775
Category: Nervous system disease

Sporadic and familial hemiplegic migraines (SHM and FHM) are rare paroxysmal disorders characterized by motor aura and headache. The distinction is based on whether at least one first or second degree relative is also affected, otherwise the diagnostic criteria are similar. The majority of FHM families have a mutation in one of the ion channels CACNA1A, ATP1A2 and SCN1A. SHM is sometimes caused by a de novo mutation in one of the genes. However, at least a quarter of the large families affected and most sporadic cases do not have a mutation in the three genes known to be implicated in this disorder, suggesting that other genes are still to be identified.

## Genes
  (FHM1, SHM1) CACNA1A (calcium voltage-gated channel subunit alpha1 A)
  (FHM2, SHM2) ATP1A2 (ATPase Na+/K+ transporting subunit alpha 2)
  (FHM3) SCN1A (sodium voltage-gated channel alpha subunit 1)

## Pathways
  Calcium signaling pathway (hsa04020)
  GABAergic synapse (hsa04727)

## Networks
  Calcium signaling (nt06528)
  Neuroactive ligand signaling (nt06544)

## Subgroups
  Familial hemiplegic migraine
  Sporadic hemiplegic migraine

## Classification
  Human diseases in ICD-11 classification > 08 Diseases of the nervous system > Headache disorders > 8A80  Migraine
  Pathway-based classification of diseases > Signal transduction > nt06528  Calcium signaling
  Pathway-based classification of diseases > Cellular process > nt06544  Neuroactive ligand signaling

## Cross-references
  ICD-11: 8A80.10
  MeSH: D020325
  OMIM: 141500 602481 609634

## References
  Russell MB and Ducros A. Sporadic and familial hemiplegic migraine: pathophysiological mechanisms, clinical characteristics, diagnosis, and management. Lancet Neurol 10:457-70 (2011) PMID:21458376 [description, gene, drug]
  Russell MB. Management of sporadic and familial hemiplegic migraine. Expert Rev Neurother 10:381-7 (2010) doi:10.1586/ern.09.127
